Reaction: H(+) [side 1] + (R)-noradrenaline [side 2] + ADP [side 1] + phosphate [side 1] = (R)-noradrenaline [side 1] + ATP [side 1] + H2O [side 1]
Mass and charge balanced. Transport between compartments.
Compounds:
- H(+) (MNXM1; mnx:PROTON), H, charge 1, SMILES [H+]
- (R)-noradrenaline (MNXM31869; chebi:72587), C8H12NO3, charge 1, SMILES [NH3+]C[C@H](O)C1=CC=C(O)C(O)=C1
- ADP (MNXM40333; chebi:456216), C10H12N5O10P2, charge -3, SMILES NC1=NC=NC2=C1N=CN2[C@@H]1O[C@H](COP(=O)([O-])OP(=O)([O-])[O-])[C@@H](O)[C@H]1O
- phosphate (MNXM9; chebi:43474), HO4P, charge -2, SMILES [H]OP(=O)([O-])[O-]
- ATP (MNXM3; chebi:30616), C10H12N5O13P3, charge -4, SMILES NC1=NC=NC2=C1N=CN2[C@@H]1O[C@H](COP(=O)([O-])OP(=O)([O-])OP(=O)([O-])[O-])[C@@H](O)[C@H]1O
- H2O (WATER; mnx:WATER), H2O, charge 0, SMILES [H]O[H]

The same reaction in each source database:
- BiGG: ADP C10H12N5O10P2 [cytosol] + H+ [cytosol] + Phosphate [cytosol] + Norepinephrine [extracellular] = ATP C10H12N5O13P3 [cytosol] + H2O H2O [cytosol] + Norepinephrine [cytosol]
- VMH: Water [cytosol] + ATP [cytosol] + Norepinephrine [cytosol] => h [cytosol] + ADP [cytosol] + hydrogenphosphate [cytosol] + Norepinephrine [extracellular]

Names: Secretion of Noradrenaline via Secretory Vesicle (ATP Driven)

Source identifiers: BiGG NRPPHRVESSEC_1, VMH NRPPHRVESSEC
MetaNetX MNXR159802
